# References for The Tube-forming Protein in the Mycobacterial Envelop (TiME) Family (TC 1.B.167)

Cai, X., L. Liu, C. Qiu, C. Wen, Y. He, Y. Cui, S. Li, X. Zhang, L. Zhang, C. Tian, L. Bi, Z.H. Zhou, and W. Gong. (2021). Identification and architecture of a putative secretion tube across mycobacterial outer envelope. Sci Adv 7:.
Liu, L., C. Wen, X. Cai, and W. Gong. (2024). A Novel Bi-Directional Channel for Nutrient Uptake across Mycobacterial Outer Envelope. Microorganisms 12:.